MNXR130356: reaction in the MetaNetX namespace

Reaction: 5alpha-Dihydrotestosterone-17beta-glucuronide (MNXM164354) + NADPH (MNXM738702) = 5alpha-Androstane-3alpha-hydroxy,17beta-glucuronide (MNXM166581) + NADP(+) (MNXM5)
Not balanced or not checked.
EC numbers: 1.1.1

The same reaction in each source database:
- SABIO-RK 11258: NADPH + 5alpha-Dihydrotestosterone-17beta-glucuronide = NADP+ + 5alpha-Androstane-3alpha-hydroxy,17beta-glucuronide
